C1QA: pathway-derived functional interactions
Reactome functional interaction network. Organism: Homo sapiens.

C1QA acts on [catalysis] C2, C4A, C4B.
C1QA acts on and is acted on by [activation, catalysis, same complex, shared input] C1R, C1S, IGHG1, IGHG2, IGHG3, IGHG4, IGHV, IGHV1-2, IGHV1-46, IGHV1-69, IGHV2-5, IGHV2-70, IGHV3-11, IGHV3-13, IGHV3-23, IGHV3-30, IGHV3-33, IGHV3-48, IGHV3-53, IGHV3-7, IGHV3-9, IGHV4-34, IGHV4-39, IGHV4-59, IGHV7-81, IGKC, IGKV1-12, IGKV1-16, IGKV1-17, IGKV1-33, IGKV1-39, IGKV1-5, IGKV1D-12, IGKV1D-16, IGKV2-29, IGKV2-30, IGKV2D-28, IGKV2D-30, IGKV2D-40, IGKV3-11, IGKV3-15, IGKV3-20, IGKV3D-20, IGKV4-1, IGKV5-2, IGLC1, IGLC2, IGLC3, IGLC6, IGLC7, IGLV, IGLV1-40, IGLV1-44, IGLV1-47, IGLV1-51, IGLV2-11, IGLV2-14, IGLV2-23, IGLV2-8, IGLV3-1, IGLV3-19, IGLV3-21, IGLV3-25, IGLV3-27, IGLV6-57, IGLV7-43, V1-11, V1-13, V1-16, V1-20, V1-3, V1-5, V1-7, V1-9, V2-11, V2-15, V2-17, V2-19, V2-8, V3-2, V3-3, V3-4, V4-1, V4-2, V4-6, V5-1, V5-4, V5-6.
C1QA acts on and is acted on by [catalysis, same complex, shared input] C1QB, C1QC.
C1QA is functionally linked, without direction, to [same complex, same reaction] CRP.
C1QA is functionally linked, without direction, to [same complex, shared input] SERPING1.